Pathway figure: Role of Caspase-8 in cancer therapy
Paper: Caspase-8: A Novel Target to Overcome Resistance to Chemotherapy in Glioblastoma. Giulia Fianco, et al. Int J Mol Sci. 2018 Dec;19(12):3798. PMC6320982, F2
Automatic matches of the figure's words to Homo sapiens gene names (unchecked): CFLAR, ATM, NFKB2, NFKB1, TNFSF10, RELA, REL, RELB

Caption: Role of Caspase-8 in cancer therapy. Caspase-8 may modulate the response to therapeutic approaches through canonical and non-canonical functions. Chemotherapy and radiotherapy promote DNA damage that in turn switches-on the enzymatic activation of Caspase-8, either directly or via the ATM-dependent downregulation of FLIP protein levels. Caspase-8 enzymatic activation promotes apoptosis therefore enhancing cancer cell sensitivity to chemotherapy and TRAIL. Cancer cells may rewire Caspase-8 functionality; in these contexts, Caspase-8 can promote NF-κB activity, cytokine production and DNA repair, therefore promoting resistance to chemotherapy. Overall, we suggest that this dual role of Caspase-8 in cancer may be exploited to ameliorate cancer therapy. Blue arrows for canonical pathway; green arrows for non canonical pathway.
